NiFe(CO)(CN)2 cofactor biosynthesis (MetaCyc pathway; reactions matched in BKMS-react)

- no enzyme assigned: [HypC dimer]-Fe-CO2 + HypD [NiFe]-hydrogenase maturation protein = [HypC/HypD dimer]-Fe-CO2 + HypC [NiFe]-hydrogenase maturation protein
   note: natural substrates, protein
   ids: MetaCyc RXN-22646
- no enzyme assigned: [HypC/HypD dimer]-Fe-CO2 + ATP + reduced one electron carrier = [HypC/HypD dimer]-Fe-CO + ADP + phosphate + oxidized electron carrier + H+
   note: natural substrates, generic
   ids: MetaCyc RXN-22647
- no enzyme assigned: [HypCDE]-Fe(CO)(CN)2 + [NiFe]-hydrogenase large subunit = {[NiFe]-hydrogenase large subunit}-Fe(CO)(CN)2 + HypCDE trimer
   note: natural substrates, protein
   ids: MetaCyc RXN-22649
- no enzyme assigned: Ni2+ + HypB hydrogenase accessory protein + GTP + H2O = Ni-[HypB hydrogenase accessory protein] + GDP + phosphate + H+
   note: natural substrates, protein
   ids: MetaCyc RXN-22956
-  (EC 6.2.1): carbamoyl phosphate + HypE [NiFe]-hydrogenase maturation protein + ATP + H2O = [HypE hydrogenase maturation protein]-S-carbamoyl-L-cysteine + AMP + diphosphate + phosphate + H+
   note: natural substrates, protein
   ids: MetaCyc RXN0-6435
- no enzyme assigned: [HypE hydrogenase maturation protein]-S-cyanyl-L-cysteine + [HypC/HypD dimer]-Fe-CO = [HypCDE]-Fe(CO)(CN)2
   note: natural substrates, protein
   ids: MetaCyc RXN-22648
- no enzyme assigned: Ni-[HypA hydrogenase accessory protein] + {[NiFe]-hydrogenase large subunit}-Fe(CO)(CN)2 = [NiFe]-hydrogenase large subunit with unformed NiFe(CO)(CN)2 cofactor + HypA hydrogenase accessory protein
   note: natural substrates, protein
   ids: MetaCyc RXN-22650
- no enzyme assigned: Ni-[HypB hydrogenase accessory protein] + HypA hydrogenase accessory protein = Ni-[HypA hydrogenase accessory protein] + HypB hydrogenase accessory protein
   note: natural substrates, protein
   ids: MetaCyc RXN-22957
-  (EC 4.2.1.M8): [HypE hydrogenase maturation protein]-S-carbamoyl-L-cysteine + ATP = [HypE hydrogenase maturation protein]-S-cyanyl-L-cysteine + ADP + phosphate + H+
   note: natural substrates, protein
   ids: MetaCyc RXN-17943
- HycI peptidase (EC 3.4.23.51) [Escherichia coli K-12 hycI]: [NiFe]-hydrogenase large subunit with unformed NiFe(CO)(CN)2 cofactor + H2O = oligopeptide + holo-[NiFe]-hydrogenase large subunit
   note: natural substrates, generic, polymer, protein
   ids: MetaCyc RXN-22655
Gene names in square brackets are Swiss-Prot proteins with that EC number.